4 reactions in ModelSEED biochemistry, ordered through shared intermediates.

1. rxn47729 | arginine-acceptor transaminase | L-Arginine + Deaminated-Amine-Donors <=> H+ + 2-Oxo-5-guanidinopentanoate + Aminated-Amine-Donors
2. rxn02274 | 2-oxo-5-Guanidinopentanoate carboxy-lyase | H+ + 2-Oxo-5-guanidinopentanoate => CO2 + 4-Guanidinobutanal | EC 4.1.1.-, 4.1.1.75
3. rxn47250 | 4-guanidinobutyraldehyde dehydrogenase | H2O + 4-Guanidinobutanal + Acceptor <=> H+ + 4-Guanidinobutanoate + Donor-H2
4. rxn01462 | 4-Guanidinobutanoate amidinohydrolase | H2O + 4-Guanidinobutanoate => Urea + GABA | EC 3.5.3.7

Name of this MetaCyc pathway: L-arginine degradation XII
Classes: L-arginine Degradation; Proteinogenic Amino Acid Degradation; Amino Acid Degradation; Degradation/Utilization/Assimilation